deapi-platycodin D
Homo sapiens, Comparative Toxicogenomics Database, MeSH C000593592

Interactions in context:
- deapi-platycodin D inhibits the reaction [Tetradecanoylphorbol Acetate results in increased expression of MUC5AC protein] (PMID 24290472)
- deapi-platycodin D promotes the reaction [Tetradecanoylphorbol Acetate results in increased secretion of MUC5AC protein] (PMID 24290472)
